A drug

Properties:
  Formula: C102H172N36O32S7.xC2H4O2

Efficacy:
  Analgesic, Anti-inflammatory, Neuroprotectant, Calcium channel blocker

Targets:
  CACNA1B

Pathways of the targets:
  Calcium signaling pathway (hsa04020)

Interactions:
  Drug interaction

Class:
  Cardiovascular agent
  DG01575  Calcium channel blocker
  DG01572  Calcium channel N type blocker

This drug is Ziconotide acetate.
KEGG drug D08686
Also called: Prialt (TN)

Classification:
  Anatomical Therapeutic Chemical (ATC) classification > N NERVOUS SYSTEM > N02 ANALGESICS > N02B OTHER ANALGESICS AND ANTIPYRETICS > N02BG Other analgesics and antipyretics > N02BG08 Ziconotide
  Drug groups > Cardiovascular agent > DG01575  Calcium channel blocker > DG01572  Calcium channel N type blocker > DG00832  Ziconotide
  Target-based classification of drugs > Ion channels > Voltage-gated ion channels > Calcium channels > CACNA1B
  New drug approvals in the USA [br08319.html] > New molecular entities and new therapeutic biological products
  New drug approvals in Europe [br08329.html] > European public assessment reports (EPAR) authorised medicine
  New drug approvals in the USA, Europe and Japan [br08328.html] > Approval dates by FDA, EMA and PMDA

Comment:
  omega-Conotoxin analog
  Peptide
  ATC code: N02BG08
  Chemical structure group: DG00832
  Product (DG00832): D08686<US>

Cross-references:
  PubChem: 96025369
